Pathway figure: Turning the ‘Mustard Oil Bomb’ into a ‘Cyanide Bomb’: Aromatic Glucosinolate Metabolism in a Specialist Insect Herbivore
Paper: Turning the ‘Mustard Oil Bomb’ into a ‘Cyanide Bomb’: Aromatic Glucosinolate Metabolism in a Specialist Insect Herbivore. Einar J. Stauber, et al. PLoS One. 2012;7(4):e35545. PMC3334988, F1
Automatic matches of the figure's words to Homo sapiens gene names (unchecked): COCH, RCN1, SPECC1

Caption: A. Myrosinase-catalyzed hydrolysis of glucosinolates upon plant tissue disruption yields an unstable aglucone which most commonly rearranges to a toxic isothiocyanate. Larvae of P. rapae redirect glucosinolate breakdown to the formation of simple nitriles by the gut nitrile-specifier protein (NSP). R, variable side chain. B. Examples of glucosinolates with aromatic (i.e. benzene ring-containing) side chains. C. Upon ingestion of plant material by P. rapae larvae, 1 and 2 are converted to phenylacetonitrile (3) and 3-phenylpropionitrile (4), respectively. These undergo further metabolism to the glycine conjugates 5–7 which are excreted with the feces. The major metabolite of 1 is hippuric acid (N-benzoylglycine, 5; 23, 24), the major metabolite of 2 is N-(3-phenylpropionyl)glycine (7, this study). N-phenylacetylglycine (6) is formed as a minor metabolite from both glucosinolates. This study establishes the pathways from 3 and 4 to 5–7. While the conversion of 3 to 5 involves a C1-loss through HCN release (route a), the side chain of 4 is maintained throughout its major metabolic pathway (route e). Reactions a, b and c are catalyzed by an NADPH-dependent microsomal enzyme activity. Reaction d, and likely, reaction e involve nitrilase activity from the ingested plant material. Compounds 9, 11b and 12 were detected as intermediates in this study. Bold and thin arrows indicate major and minor metabolic pathways, respectively.
